One subsystem of iECOK1_1307, a genome-scale metabolic model of Escherichia coli IHE3034: 271 reactions and 6 genes (part 2 of 2).

- (R)-Glycerate [extracellular space] <-> (R)-Glycerate [periplasm]. D-glycerate transport via diffusion (extracellular to periplasm), encoded by phoE or ompF or ompN or ompC.
- Doxorubicin [extracellular space] <-> Doxorubicin [periplasm]. Doxorubicin transport via diffusion (extracellular to periplasm), encoded by ompN or ompC or ompF or phoE.
- Guanosine [extracellular space] <-> Guanosine [periplasm]. Guanosine transport via diffusion (extracellular to periplasm), encoded by phoE or ompF or ompN or ompC.
- Glycolate [extracellular space] <-> Glycolate [periplasm]. Glycolate transport via diffusion (extracellular to periplasm), encoded by phoE or ompF or ompN or ompC.
- Glycerol [extracellular space] <-> Glycerol [periplasm]. Glycerol transport via diffusion (extracellular to periplasm), encoded by phoE or ompF or ompN or ompC.
- Oxidized glutathione [extracellular space] <-> Oxidized glutathione [periplasm]. Glutathione (ox) transport via diffusion (extracellular to periplasm), encoded by phoE or ompF or ompN or ompC.
- Reduced glutathione [extracellular space] <-> Reduced glutathione [periplasm]. Glutathione transport via diffusion (extracellular to periplasm), encoded by phoE or ompF or ompN or ompC.
- Glycine [extracellular space] <-> Glycine [periplasm]. Glycine transport via diffusion (extracellular to periplasm), encoded by phoE or ompF or ompN or ompC.
- GMP [extracellular space] <-> GMP [periplasm]. GMP transport via diffusion (extracellular to periplasm), encoded by ompN or ompC or phoE or ompF.
- GTP [extracellular space] <-> GTP [periplasm]. GTP transport via diffusion (extracellular to periplasm), encoded by phoE or ompF or ompN or ompC.
- Hydrogen peroxide [extracellular space] <-> Hydrogen peroxide [periplasm]. Hydrogen peroxide transport via diffusion (external), encoded by phoE or ompF or ompN or ompC.
- H2O [extracellular space] <-> H2O [periplasm]. H2O transport via diffusion (extracellular to periplasm), encoded by ompA or ompC or phoE or ompG or ompN or ompF (can also be spontaneous).
- Hydrogen sulfide [extracellular space] <-> Hydrogen sulfide [periplasm]. H2s transport via diffusion (extracellular to periplasm), encoded by phoE or ompF or ompN or ompC.
- Hydrogen [extracellular space] <-> Hydrogen [periplasm]. Hydrogen transport via diffusion (extracellular to periplasm), encoded by phoE or ompF or ompN or ompC.
- D-Serine [extracellular space] <-> D-Serine [periplasm]. D-serine transport via diffusion (extracellular to periplasm), encoded by phoE or ompF or ompN or ompC.
- 3-hydroxycinnamic acid [extracellular space] <-> 3-hydroxycinnamic acid [periplasm]. 3-hydroxycinnamic acid transport via diffusion (extracellular to periplasm), encoded by phoE or ompF or ompN or ompC.
- Mercury charged 2 [extracellular space] <-> Mercury charged 2 [periplasm]. Mercury (Hg+2) transport via diffusion (extracellular to periplasm), encoded by phoE or ompF or ompN or ompC.
- L-Histidine [extracellular space] <-> L-Histidine [periplasm]. L-histidine transport via diffusion (extracellular to periplasm), encoded by phoE or ompF or ompN or ompC.
- L-Homoserine [extracellular space] <-> L-Homoserine [periplasm]. L-homoserine transport via diffusion (extracellular to periplasm), encoded by phoE or ompF or ompN or ompC.
- L-Lactate [extracellular space] <-> L-Lactate [periplasm]. L-lactate transport via diffusion (extracellular to periplasm), encoded by ompF or ompN or ompC or phoE.
- 3-(3-hydroxy-phenyl)propionate [extracellular space] <-> 3-(3-hydroxy-phenyl)propionate [periplasm]. 3-(3-hydroxyphenyl)propionate transport via diffusion (extracellular to periplasm), encoded by ompF or ompN or ompC or phoE.
- L-alanine-D-glutamate [extracellular space] <-> L-alanine-D-glutamate [periplasm]. L-alanyl-D-glutamate transport via diffusion (extracellular to periplasm), encoded by ompC or ompN or phoE or ompF.
- L-alanine-L-glutamate [extracellular space] <-> L-alanine-L-glutamate [periplasm]. L-alanyl-L-glutamate transport via diffusion (extracellular to periplasm), encoded by ompC or ompN or phoE or ompF.
- Hexanoate (n-C6:0) [extracellular space] <-> Hexanoate (n-C6:0) [periplasm]. Hexanoate transport via diffusion (extracellular to periplasm), encoded by ompC or phoE or ompF or ompN.
- Hypoxanthine [extracellular space] <-> Hypoxanthine [periplasm]. Hypoxanthine transport via diffusion (extracellular to periplasm), encoded by phoE or ompF or ompN or ompC.
- H+ [extracellular space] <-> H+ [periplasm]. Proton transport via diffusion (extracellular to periplasm), encoded by ompF or ompN or ompC or phoE.
- Lactose [extracellular space] <-> Lactose [periplasm]. Lactose transport via diffusion (extracellular to periplasm), encoded by phoE or ompF or ompN or ompC.
- L-Leucine [extracellular space] <-> L-Leucine [periplasm]. L-leucine transport via diffusion (extracellular to periplasm), encoded by phoE or ompF or ompN or ompC.
- Lipoate [extracellular space] <-> Lipoate [periplasm]. Lipoate transport via diffusion (extracellular to periplasm), encoded by ompN or ompC or ompF or phoE.
- L-Idonate [extracellular space] <-> L-Idonate [periplasm]. L-idonate transport via diffusion (extracellular to periplasm), encoded by phoE or ompF or ompN or ompC.
- L-Malate [extracellular space] <-> L-Malate [periplasm]. Malate transport via diffusion (extracellular to periplasm), encoded by phoE or ompF or ompN or ompC.
- D-Mannose 6-phosphate [extracellular space] <-> D-Mannose 6-phosphate [periplasm]. Mannose 6-phosphate transport via diffusion (extracellular to periplasm), encoded by phoE or ompF or ompN or ompC.
- 2(alpha-D-Mannosyl)-D-glycerate [extracellular space] <-> 2(alpha-D-Mannosyl)-D-glycerate [periplasm]. 2-O-alpha-mannosyl-D-glycerate transport via diffusion (extracellular to periplasm), encoded by phoE or ompF or ompN or ompC.
- L-Lysine [extracellular space] <-> L-Lysine [periplasm]. L-lysine transport via diffusion (extracellular to periplasm), encoded by phoE or ompF or ompN or ompC.
- L-Lyxose [extracellular space] <-> L-Lyxose [periplasm]. L-Lyxose transport via diffusion (extracellular to periplasm), encoded by phoE or ompF or ompN or ompC.
- D-Mannose [extracellular space] <-> D-Mannose [periplasm]. D-mannose transport via diffusion (extracellular to periplasm), encoded by phoE or ompF or ompN or ompC.
- D-Malate [extracellular space] <-> D-Malate [periplasm]. D-Malate transport via diffusion (extracellular to periplasm), encoded by ompC or ompN or phoE or ompF.
- L-Methionine Sulfoxide [extracellular space] <-> L-Methionine Sulfoxide [periplasm]. L-methionine S-oxide diffusion (extracellular), encoded by phoE or ompF or ompN or ompC.
- L-methionine-R-sulfoxide [extracellular space] <-> L-methionine-R-sulfoxide [periplasm]. L-methionine R-oxide diffusion (extracellular), encoded by phoE or ompF or ompN or ompC.
- Melibiose [extracellular space] <-> Melibiose [periplasm]. Melibiose transport via diffusion (extracellular to periplasm), encoded by phoE or ompF or ompN or ompC.
- Methanol [extracellular space] <-> Methanol [periplasm]. Methanol transport via diffusion (extracellular to periplasm), encoded by ompN or ompF or ompC or phoE.
- L-Methionine [extracellular space] <-> L-Methionine [periplasm]. L-methionine transport via diffusion (extracellular to periplasm), encoded by phoE or ompF or ompN or ompC.
- Magnesium [extracellular space] <-> Magnesium [periplasm]. Magnesium (Mg+2) transport via diffusion (extracellular to periplasm), encoded by phoE or ompF or ompN or ompC.
- D-Methionine [extracellular space] <-> D-Methionine [periplasm]. D-methionine transport via diffusion (extracellular to periplasm), encoded by phoE or ompF or ompN or ompC.
- L-Isoleucine [extracellular space] <-> L-Isoleucine [periplasm]. L-isoleucine transport via diffusion (extracellular to periplasm), encoded by phoE or ompF or ompN or ompC.
- Molybdate [extracellular space] <-> Molybdate [periplasm]. Molybdate transport via diffusion (extracellular to periplasm), encoded by phoE or ompF or ompN or ompC.
- Minocycline [extracellular space] <-> Minocycline [periplasm]. Minocycline transport via diffusion (extracellular to periplasm), encoded by ompN or ompC or ompF or phoE.
- IMP [extracellular space] <-> IMP [periplasm]. IMP transport via diffusion (extracellular to periplasm), encoded by phoE or ompF or ompN or ompC.
- Methanesulfonate [extracellular space] <-> Methanesulfonate [periplasm]. Methanesulfonate transport via diffusion (extracellular to periplasm), encoded by phoE or ompF or ompN or ompC.
- Nitrous oxide [extracellular space] <-> Nitrous oxide [periplasm]. Nitrious oxide transport via diffusion (extracellular to periplasm), encoded by phoE or ompF or ompN or ompC.
- S-Methyl-L-methionine [extracellular space] <-> S-Methyl-L-methionine [periplasm]. S-methyl-L-methionine transport via diffusion (extracellular to periplasm), encoded by phoE or ompF or ompN or ompC.
- D-Mannitol [extracellular space] <-> D-Mannitol [periplasm]. Mannitol transport via diffusion (extracellular to periplasm), encoded by phoE or ompF or ompN or ompC.
- Nicotinate [extracellular space] <-> Nicotinate [periplasm]. Nicotinic acid transport via diffusion (extracellular to periplasm), encoded by phoE or ompF or ompN or ompC.
- Indole [extracellular space] <-> Indole [periplasm]. Indole transport via diffusion (extracellular to periplasm), encoded by phoE or ompF or ompN or ompC.
- Manganese [extracellular space] <-> Manganese [periplasm]. Manganese (Mn+2) transport via diffusion (extracellular to periplasm), encoded by phoE or ompF or ompN or ompC.
- Sodium [extracellular space] <-> Sodium [periplasm]. Sodium transport via diffusion (extracellular to periplasm), encoded by phoE or ompF or ompN or ompC.
- Ammonium [extracellular space] <-> Ammonium [periplasm]. Ammonia transport via diffusion (extracellular to periplasm), encoded by phoE or ompF or ompN or ompC.
- Nickel [extracellular space] <-> Nickel [periplasm]. Nickel transport via diffusion (extracellular to periplasm), encoded by phoE or ompF or ompN or ompC.
- Myo-Inositol [extracellular space] <-> Myo-Inositol [periplasm]. Inositol transport via diffusion (extracellular to periplasm), encoded by phoE or ompF or ompN or ompC.
- NMN [extracellular space] <-> NMN [periplasm]. NMN transport via diffusion (extracellular to periplasm), encoded by phoE or ompF or ompN or ompC.
- Nitrite [extracellular space] <-> Nitrite [periplasm]. Nitrite transport via diffusion (extracellular to periplasm), encoded by phoE or ompF or ompN or ompC.
- Nitrate [extracellular space] <-> Nitrate [periplasm]. Nitrate transport via diffusion (extracellular to periplasm), encoded by ompN or phoE or ompF or ompC.
- Nitric oxide [extracellular space] <-> Nitric oxide [periplasm]. Nitric oxide transport via diffusion (extracellular to periplasm), encoded by phoE or ompF or ompN or ompC.
- Superoxide anion [extracellular space] <-> Superoxide anion [periplasm]. Superoxide anion transport via diffusion (extracellular to periplasm), encoded by ompN or ompC or phoE or ompF.
- O2 [extracellular space] <-> O2 [periplasm]. Oxygen transport via diffusion (extracellular to periplasm), encoded by phoE or ompF or ompN or ompC.
- Octanoate (n-C8:0) [extracellular space] <-> Octanoate (n-C8:0) [periplasm]. Octanoate transport via diffusion (extracellular to periplasm), encoded by phoE or ompF or ompN or ompC.
- Ornithine [extracellular space] <-> Ornithine [periplasm]. Ornithine transport via diffusion (extracellular to periplasm), encoded by phoE or ompF or ompN or ompC.
- Orotate [extracellular space] <-> Orotate [periplasm]. Orotate transport via diffusion (extracellular to periplasm), encoded by ompC or ompN or ompF or phoE.
- Phenethylamine [extracellular space] <-> Phenethylamine [periplasm]. Phenethylamine transport via diffusion (extracellular to periplasm), encoded by phoE or ompF or ompN or ompC.
- Phenylacetaldehyde [extracellular space] <-> Phenylacetaldehyde [periplasm]. Phenethylacetaldehyde transport via diffusion (extracellular to periplasm), encoded by phoE or ompF or ompN or ompC.
- Isethionic acid [extracellular space] <-> Isethionic acid [periplasm]. Isethionate transport via diffusion (extracellular to periplasm), encoded by phoE or ompF or ompN or ompC.
- L-Phenylalanine [extracellular space] <-> L-Phenylalanine [periplasm]. L-phenylalanine transport via diffusion (extracellular to periplasm), encoded by phoE or ompF or ompN or ompC.
- Phosphate [extracellular space] <-> Phosphate [periplasm]. Phosphate transport via diffusion (extracellular to periplasm), encoded by phoE or ompF or ompN or ompC.
- Propanal [extracellular space] <-> Propanal [periplasm]. Propanal transport via diffusion (extracellular to periplasm), encoded by phoE or ompF or ompN or ompC.
- Propionate (n-C3:0) [extracellular space] <-> Propionate (n-C3:0) [periplasm]. Propionate transport via diffusion, encoded by ompN or ompF or ompC or phoE.
- Phenylpropanoate [extracellular space] <-> Phenylpropanoate [periplasm]. 3-phenylpropionate transport via diffusion (extracellular to periplasm), encoded by phoE or ompF or ompN or ompC.
- Phosphonate [extracellular space] <-> Phosphonate [periplasm]. Phosphonate transport via diffusion (extracellular to periplasm), encoded by phoE or ompF or ompN or ompC.
- (R)-Pantothenate [extracellular space] <-> (R)-Pantothenate [periplasm]. Pantothenate transport via diffusion (extracellular to periplasm), encoded by phoE or ompF or ompN or ompC.
- L-Prolinylglycine [extracellular space] <-> L-Prolinylglycine [periplasm]. L-Prolinylglycine transport via diffusion (extracellular to periplasm), encoded by phoE or ompF or ompN or ompC.
- L-Proline [extracellular space] <-> L-Proline [periplasm]. L-proline transport via diffusion (extracellular to periplasm), encoded by ompN or ompC or phoE or ompF.
- Psicoselysine [extracellular space] <-> Psicoselysine [periplasm]. Psicoselysine transporter via diffusion (extracellular), encoded by ompC or ompN or phoE or ompF.
- Potassium [extracellular space] <-> Potassium [periplasm]. Potassium transport via diffusion (extracellular to periplasm), encoded by phoE or ompF or ompN or ompC.
- O-Phospho-L-serine [extracellular space] <-> O-Phospho-L-serine [periplasm]. Phospho-L-serine transport via diffusion (extracellular to periplasm), encoded by phoE or ompF or ompN or ompC.
- Putrescine [extracellular space] <-> Putrescine [periplasm]. Putrescine transport via diffusion (extracellular to periplasm), encoded by phoE or ompF or ompN or ompC.
- D-Ribose [extracellular space] <-> D-Ribose [periplasm]. Ribose transport via diffusion (extracellular to periplasm), encoded by phoE or ompF or ompN or ompC.
- L-Rhamnose [extracellular space] <-> L-Rhamnose [periplasm]. L-rhamnose transport via diffusion (extracellular to periplasm), encoded by ompC or phoE or ompF or ompN.
- Pyridoxamine [extracellular space] <-> Pyridoxamine [periplasm]. Pyridoxamine transport via diffusion (extracellular), encoded by ompC or ompF or ompN or phoE.
- Pyridoxine [extracellular space] <-> Pyridoxine [periplasm]. Pyridoxine transport via diffusion (extracellular), encoded by ompC or ompF or ompN or phoE.
- Pyridoxal [extracellular space] <-> Pyridoxal [periplasm]. Pyridoxal transport via diffusion (extracellular), encoded by ompC or ompF or ompN or phoE.
- Pyruvate [extracellular space] <-> Pyruvate [periplasm]. Pyruvate transport via diffusion (extracellular to periplasm), encoded by phoE or ompF or ompN or ompC.
- Quinate [extracellular space] <-> Quinate [periplasm]. Quinate transport via diffusion (extracellular to periplasm), encoded by ompC or ompN or phoE or ompF.
- Alpha-D-Ribose 5-phosphate [extracellular space] <-> Alpha-D-Ribose 5-phosphate [periplasm]. Ribose 5-phosphate transport via diffusion (extracellular to periplasm), encoded by phoE or ompF or ompN or ompC.
- Spermidine [extracellular space] <-> Spermidine [periplasm]. Spermidine transport via diffusion (extracellular to periplasm), encoded by phoE or ompF or ompN or ompC.
- Thymidine [extracellular space] <-> Thymidine [periplasm]. Thymidine transport via diffusion (extracellular to periplasm), encoded by phoE or ompF or ompN or ompC.
- Succinate [extracellular space] <-> Succinate [periplasm]. Succinate transport via diffusion (extracellular to periplasm), encoded by phoE or ompF or ompN or ompC.
- Thiamin [extracellular space] <-> Thiamin [periplasm]. Thiamine transport via diffusion (extracellular to periplasm), encoded by phoE or ompF or ompN or ompC.
- L-Threonine O-3-phosphate [extracellular space] <-> L-Threonine O-3-phosphate [periplasm]. Phospho-L-threonine transport via diffusion (extracellular to periplasm), encoded by phoE or ompF or ompN or ompC.
- Sucrose [extracellular space] <-> Sucrose [periplasm]. Sucrose transport transport via diffusion (extracellular to periplasm), encoded by phoE or ompF or ompN or ompC.
- Sulfoacetate [extracellular space] <-> Sulfoacetate [periplasm]. Sulfoaceate transport via diffusion (extracellular to periplasm), encoded by ompN or ompC or phoE or ompF.
- L-Threonine [extracellular space] <-> L-Threonine [periplasm]. L-threonine transport via diffusion (extracellular to periplasm), encoded by phoE or ompF or ompN or ompC.
- Thymine [extracellular space] <-> Thymine [periplasm]. Thymine transport via diffusion (extracellular to periplasm), encoded by ompF or ompN or ompC or phoE.
- D-tartrate [extracellular space] <-> D-tartrate [periplasm]. D-tartrate transport via diffusion (extracellular to periplasm), encoded by ompN or ompC or phoE or ompF.
- L-tartrate [extracellular space] <-> L-tartrate [periplasm]. Tartrate transport via diffusion (extracellular to periplasm), encoded by phoE or ompF or ompN or ompC.
- Taurine [extracellular space] <-> Taurine [periplasm]. Taurine transport via diffusion (extracellular to periplasm), encoded by phoE or ompF or ompN or ompC.
- Thiocyanate [extracellular space] <-> Thiocyanate [periplasm]. Thiocyanate transport via diffusion (extracellular to periplasm), encoded by phoE or ompF or ompN or ompC.
- Trimethylamine N-oxide [extracellular space] <-> Trimethylamine N-oxide [periplasm]. Trimethylamine N-oxide transport via diffusion (extracellular to periplasm), encoded by phoE or ompF or ompN or ompC.
- Trimethylamine [extracellular space] <-> Trimethylamine [periplasm]. Trimethylamine transport via diffusion (extracellular to periplasm), encoded by phoE or ompF or ompN or ompC.
- D-Sorbitol [extracellular space] <-> D-Sorbitol [periplasm]. D-sorbitol transport via diffusion (extracellular to periplasm), encoded by phoE or ompF or ompN or ompC.
- Trehalose [extracellular space] <-> Trehalose [periplasm]. Trehalose transport via diffusion (extracellular to periplasm), encoded by phoE or ompF or ompN or ompC.
- L-Tryptophan [extracellular space] <-> L-Tryptophan [periplasm]. L-tryptophan transport via diffusion (extracellular to periplasm), encoded by phoE or ompF or ompN or ompC.
- Thiosulfate [extracellular space] <-> Thiosulfate [periplasm]. Thiosulfate transport via diffusion (extracellular to periplasm), encoded by phoE or ompF or ompN or ompC.
- Tetracycline [extracellular space] <-> Tetracycline [periplasm]. Tetracycline transport via diffusion (extracellular to periplasm), encoded by ompN or ompC or ompF or phoE.
- Tungstate [extracellular space] <-> Tungstate [periplasm]. Tungstate transport via diffusion (extracellular to periplasm), encoded by ompC or ompN or phoE or ompF.
- Tyramine [extracellular space] <-> Tyramine [periplasm]. Tyramine transport via diffusion (extracellular to periplasm), encoded by phoE or ompF or ompN or ompC.
- Phosphotyrosine [extracellular space] <-> Phosphotyrosine [periplasm]. Phopho-L-tyrosine transport via diffusion (extracellular to periplasm), encoded by ompC or phoE or ompF or ompN.
- L-Tyrosine [extracellular space] <-> L-Tyrosine [periplasm]. L-tyrosine transport via diffusion (extracellular to periplasm), encoded by phoE or ompF or ompN or ompC.
- UMP [extracellular space] <-> UMP [periplasm]. UMP transport via diffusion (extracellular to periplasm), encoded by ompF or ompN or ompC or phoE.
- Uracil [extracellular space] <-> Uracil [periplasm]. Uracil transport via diffusion (extracellular to periplasm), encoded by phoE or ompF or ompN or ompC.
- UDP-N-acetyl-D-glucosamine [extracellular space] <-> UDP-N-acetyl-D-glucosamine [periplasm]. UDP-N-acetyl-D-glucosamine transport via diffusion (extracellular to periplasm), encoded by phoE or ompF or ompN or ompC.
- Urea [extracellular space] <-> Urea [periplasm]. Urea transport via diffusion (extracellular to periplasm), encoded by phoE or ompF or ompN or ompC.
- UDP-N-acetyl-D-galactosamine [extracellular space] <-> UDP-N-acetyl-D-galactosamine [periplasm]. UDP-N-acetyl-D-galactosamine transport via diffusion (extracellular to periplasm), encoded by phoE or ompF or ompN or ompC.
- UDPgalactose [extracellular space] <-> UDPgalactose [periplasm]. UDPgalactose transport via diffusion (extracellular to periplasm), encoded by phoE or ompF or ompN or ompC.
- L-Valine [extracellular space] <-> L-Valine [periplasm]. L-valine transport via diffusion (extracellular to periplasm), encoded by phoE or ompF or ompN or ompC.
- UDP-D-glucuronate [extracellular space] <-> UDP-D-glucuronate [periplasm]. UDP-D-glucuronate transport via diffusion (extracellular to periplasm), encoded by phoE or ompF or ompN or ompC.
- UDPglucose [extracellular space] <-> UDPglucose [periplasm]. UDPglucose transport via diffusion (extracellular to periplasm), encoded by phoE or ompF or ompN or ompC.
- Xanthine [extracellular space] <-> Xanthine [periplasm]. Xanthine transport via diffusion (extracellular to periplasm), encoded by phoE or ompF or ompN or ompC.
- Xanthosine 5'-phosphate [extracellular space] <-> Xanthosine 5'-phosphate [periplasm]. XMP transport via diffusion (extracellular to periplasm), encoded by phoE or ompF or ompN or ompC.
- Selenate [extracellular space] <-> Selenate [periplasm]. Selenate transport via diffusion (extracellular to periplasm), encoded by ompN or ompF or ompC or phoE.
- Xanthosine [extracellular space] <-> Xanthosine [periplasm]. Xanthosine transport via diffusion (extracellular to periplasm), encoded by phoE or ompF or ompN or ompC.
- Zinc [extracellular space] <-> Zinc [periplasm]. Zinc (Zn+2) transport via diffusion (extracellular to periplasm), encoded by phoE or ompF or ompN or ompC.
- L-Xylulose [extracellular space] <-> L-Xylulose [periplasm]. L-xylulose transport via diffusion (extracellular to periplasm), encoded by phoE or ompF or ompN or ompC.
- D-Xylose [extracellular space] <-> D-Xylose [periplasm]. D-xylose transport via diffusion (extracellular to periplasm), encoded by phoE or ompF or ompN or ompC.
- L-Serine [extracellular space] <-> L-Serine [periplasm]. L-serine transport via diffusion (extracellular to periplasm), encoded by phoE or ompF or ompN or ompC.
- Shikimate [extracellular space] <-> Shikimate [periplasm]. Shikimate transport via diffusion (extracellular to periplasm), encoded by phoE or ompF or ompN or ompC.
- Selenite [extracellular space] <-> Selenite [periplasm]. Selenite transport via diffusion (extracellular to periplasm), encoded by ompN or ompF or ompC or phoE.
- Sulfur dioxide [extracellular space] <-> Sulfur dioxide [periplasm]. SO2 transport via diffusion (extracellular to periplasm), encoded by phoE or ompF or ompN or ompC.
- D Arabinose [extracellular space] <-> D Arabinose [periplasm]. D-arabinose transport via diffusion (extracellular to periplasm), encoded by phoE or ompF or ompN or ompC.
- Sulfite [extracellular space] <-> Sulfite [periplasm]. Sulfite transport via diffusion (extracellular to periplasm), encoded by phoE or ompF or ompN or ompC.
- Sulfate [extracellular space] <-> Sulfate [periplasm]. Sulfate transport via diffusion (extracellular to periplasm), encoded by phoE or ompF or ompN or ompC.

Subsystem: Transport, Outer Membrane Porin